Ncoa4 (MGI:MGI:1350932)
Organism: Mus musculus
Type: Gene Ontology causal activity model

Annotated activities:
- Ncoa4 acts causally upstream of or within protein targeting to lysosome [sequence orthology: PMID 25327288]
- Ncoa4 acts causally upstream of or within intracellular iron ion homeostasis [mutant phenotype: PMID 25327288]
- Ncoa4 has no recorded molecular function [no data found: GO_REF:0000015]
Other statements:
- Ncoa4 (located in autolysosome) [sequence orthology: PMID 25327288]
- Ncoa4 (located in mitochondrion) [high throughput direct assay: PMID 18614015]